Estriol (JP18/USP)
KEGG drug D00185
Also called: Estriel (TN)

[Properties]
- Formula: C18H24O3
- Exact mass: 288.1725
- Mol weight: 288.38

[Efficacy]
- Menstruation disorder agent, Estrogen receptor agonist

[Targets]
- NR3A (ESR)

[Pathways of the targets]
- Estrogen signaling pathway (hsa04915)
- Endocrine and other factor-regulated calcium reabsorption (hsa04961)

[Class]
- Hormonal agent
- DG01986  Estrogen
- DG01584  Estrogen receptor agonist
- Musculo-skeletal system agent
- DG03232  Osteoporosis agent

[Classification]
- Anatomical Therapeutic Chemical (ATC) classification > G GENITO URINARY SYSTEM AND SEX HORMONES > G03 SEX HORMONES AND MODULATORS OF THE GENITAL SYSTEM > G03C ESTROGENS > G03CA Natural and semisynthetic estrogens, plain > G03CA04 Estriol
- Anatomical Therapeutic Chemical (ATC) classification > G GENITO URINARY SYSTEM AND SEX HORMONES > G03 SEX HORMONES AND MODULATORS OF THE GENITAL SYSTEM > G03C ESTROGENS > G03CC Estrogens, combinations with other drugs > G03CC06 Estriol
- Therapeutic category of drugs in Japan > 2  Agents affecting individual organs > 24  Hormones > 247  Estrogen and progesterone preparations > 2475  Estriols
- Therapeutic category of drugs in Japan > 2  Agents affecting individual organs > 25  Urogenital and anal organ agents > 252  Genital organ agents > 2529  Others
- Drug groups > Hormonal agent > DG01986  Estrogen > DG00463  Estriol
- Drug groups > Hormonal agent > DG01584  Estrogen receptor agonist > DG00463  Estriol
- Drug groups > Musculo-skeletal system agent > DG03232  Osteoporosis agent
- Drug classes > Endocrine and hormonal agent > DG01986  Estrogen
- Drug classes > Endocrine and hormonal agent > DG01584  Estrogen receptor agonist
- Drug classes > Musculo-skeletal system agent > DG03232  Osteoporosis agent
- Target-based classification of drugs > Nuclear receptors > Estrogen like receptors > Estrogen receptor > NR3A (ESR)
- Drugs listed in the Japanese Pharmacopoeia > Chemicals

[Comment]
- Estrogen
- Same as: C05141
- Therapeutic category: 2475 2529
- ATC code: G03CA04 G03CC06
- Chemical structure group: DG00463
- Product (DG00463): D00185<JP>

[Cross-references]
- CAS: 50-27-1
- PubChem: 7847253
- ChEBI: 27974
- PDB-CCD: ESL[PDBj]
- LigandBox: D00185
- NIKKAJI: J4.099A
